Pathway: putrescine biosynthesis via L-ornithine pathway
Organism: Cricetulus griseus (Chinese hamster) (Cricetulus barabensis griseus)

Class: Amine and polyamine biosynthesis

Sub-pathway: putrescine from L-ornithine
Step 1 of 1: Ornithine decarboxylase, gene ODC1, UniProt P14019, EC 4.1.1.17
  L-ornithine + H(+) = putrescine + CO2 [RHEA:22964]
  Cofactors: pyridoxal 5'-phosphate
  Regulation: Inhibited by antizymes (AZs) OAZ1, OAZ2 and OAZ3 in response to polyamine levels. AZs inhibit the assembly of the functional homodimer by binding to ODC monomers. Additionally, OAZ1 targets ODC monomers for ubiquitin-independent proteolytic destruction by the 26S proteasome.
